Regulon: T-box(Met) regulon
Species: Paenibacillus sp. JDR-2
Database: RegPrecise 3
Biological process: Amino acid metabolism
Effector: Met-tRNA
Regulator family: RF00230
Regulog: T-box(Met) - Bacillales
Regulator type: RNA regulatory element
Size: 2 genes in 2 operons
Method: comparative genomics reconstruction; positions are relative to the first gene's start codon

Regulated operons:
Operon metS
  Element: CATATTCGATGAACG... at -331 (score 75.4)
  metS (Pjdr2_2273): Methionyl-tRNA synthetase (EC 6.1.1.10)
Operon metS
  Element: TAATGGCAACGAAGA... at -314 (score 95.5)
  metS (Pjdr2_3139): Methionyl-tRNA synthetase (EC 6.1.1.10)
